Pathway figure: Proposed PD-1 & PD-L1/L2 intra-cellular signaling between T cells and/or macrophage/monocytes, among others (e.g
Paper: A Novel Role for Co-Inhibitory Receptors/Checkpoint Proteins in the Immunopathology of Sepsis. Eleanor A. Fallon, et al. J Leukoc Biol. 2018 Feb 2 :10.1002/JLB.2MIR0917-377R. PMC6314914, F3
Possible Homo sapiens genes, matched automatically to the figure's text: CD28, CD86, CD80
Possible Mus musculus genes, matched automatically to the figure's text: Cd28, ao, Cd86, Cd80

Caption: Overview of proposed PD-1 & PD-L1/L2 intra-cellular signaling between T cells and/or macrophage/monocytes, among others (e.g. PMN, DC and/or EC/EpiCs, which may express PD-1 and/or PD-Ls). The activation pathway is indicated by a ‘thunder bolt’ symbol, while suppressive effects are denoted with a dashed line.
